Class: enzyme

Ligands:
Approved drug: econazole (inhibitor, inhibition; pIC50 6.1; human)
Approved drug: econazole (inhibitor, inhibition; pKd 7.2; human; PMID 35944583)
Approved drug: miconazole (inhibitor, inhibition; pKd 7.0; human; PMID 35944583)
Approved drug: miconazole (inhibitor, inhibition; pIC50 6.3; human; PMID 35944583)
Approved drug: tioconazole (inhibitor, inhibition; pIC50 5.4; human; PMID 35944583)
Approved drug: tioconazole (inhibitor, inhibition; pKd 6.7; human; PMID 35944583)

Target: CYP8B1
Family: CYP5, CYP7 and CYP8 families
Genes: human CYP8B1; mouse Cyp8b1; rat Cyp8b1